Scn11a mouse PMID:24719102
Organism: Mus musculus
Type: Gene Ontology causal activity model
Gene products: Scn11a, Scn5a

Activities:
1. activity of Scn11a [mutant phenotype: PMID 24719102]
   part of: sodium ion transmembrane transport [PMID 24719102]

2. activity of Scn5a [mutant phenotype: PMID 24719102]
   part of: sodium ion transmembrane transport [PMID 24719102]